Drug: Pelabresib (USAN/INN)
KEGG drug D12266
Also called: Pelabresib hydrate

## Properties
- Formula: C20H16ClN3O2. H2O
- Exact mass: 383.1037
- Mol weight: 383.83

## Efficacy
- Antineoplastic, BET inhibitor

## Targets
- BRD2
- BRD3
- BRD4
- BRDT

## Classification
- Anatomical Therapeutic Chemical (ATC) classification > L ANTINEOPLASTIC AND IMMUNOMODULATING AGENTS > L01 ANTINEOPLASTIC AGENTS > L01X OTHER ANTINEOPLASTIC AGENTS > L01XX Other antineoplastic agents > L01XX84 Pelabresib
- Target-based classification of drugs > Protein kinases > Serine/threonine kinases > Other > BRD2
- Target-based classification of drugs > Protein kinases > Serine/threonine kinases > Other > BRD3
- Target-based classification of drugs > Protein kinases > Serine/threonine kinases > Other > BRD4
- Target-based classification of drugs > Protein kinases > Serine/threonine kinases > Other > BRDT

## Comment
- Treatment of myelofibrosis
- ATC code: L01XX84

## Cross-references
- CAS: 1845726-14-8
- PubChem: 497620679
